Signalling family: NT signalling
Organism: Homo sapiens
Source: CellChatDB v2

Ligand -> receptor pairs (+ joins subunits):
- BDNF -> NTRK2 (secreted signaling; PMID 27908981)
- NGF -> NTRK1 (secreted signaling; PMID 27908981)
- KLK3 -> NTRK1 (secreted signaling; PMID 27908981)
- NTF3 -> NTRK1 (secreted signaling; PMID 27908981)
- NTF3 -> NTRK2 (secreted signaling; PMID 27908981)
- NTF3 -> NTRK3 (secreted signaling; PMID 27908981)
- NTF4 -> NTRK2 (secreted signaling; PMID 27908981)
- BDNF -> SORT1 (secreted signaling)
- BDNF -> NGFR (secreted signaling)
- NTF3 -> NGFR (secreted signaling)
- NTF4 -> NGFR (secreted signaling)

Co-stimulatory receptors: NGFR
Ligand-side genes: BDNF (Neurotrophic factor BDNF precursor form); KLK3 (Prostate-specific antigen); NGF (Beta-nerve growth factor); NTF3 (Neurotrophin-3); NTF4 (Neurotrophin-4)
Receptor genes: NGFR (Tumor necrosis factor receptor superfamily member 16); NTRK1 (High affinity nerve growth factor receptor); NTRK2 (BDNF/NT-3 growth factors receptor); NTRK3 (NT-3 growth factor receptor); SORT1 (Sortilin)